AR-BRCA1 complex
Homo sapiens, CORUM

BRCA1 interacts with androgen receptor (AR) and enhances AR target gene transcription, such as p21(WAF1/CIP1), that may result in the increase of androgen-induced cell death in prostate cancer cells. BRCA1-enhanced AR transactivation can be further induced synergistically with AR coregulators SRCs, CBP, ARA55, and ARA70.

Functions: nucleus; response to testosterone; positive regulation of programmed cell death; positive regulation of DNA-templated transcription; cellular response to steroid hormone stimulus
Drugs: Using luciferase gene reporter gene experiments in PC-3 cells, it was shown that (the non-FDA approved drug) dihydrotestosterone (DHT) increases the transactivation activity of the AR-BRCA1 complex (PMID: 11016951).
Cell line: in vitro
Purification: two hybrid; coimmunoprecipitation
Reference: PMID 11016951

Subunits (2):
- AR (androgen receptor): Androgen receptor
- BRCA1 (BRCA1 DNA repair associated): Breast cancer type 1 susceptibility protein
